Association of EN2 with ERBB, insulin, BCR-ABL and JAK signaling
The Impact of ETV6-NTRK3 Oncogenic Gene Fusions on Molecular and Signaling Pathway Alterations. Matias Kinnunen, et al. Cancers (Basel). 2023 Sep;15(17). PMC10486691, F6

Association of EN2 with ERBB, insulin, BCR-ABL and JAK signaling. This figure shows EN2 interacting pathway components in orange and proteins that were shown to be activated in red. The other the pathway components are shown in gray. The signaling pathways were adapted from the KEGG pathways database. The first arrows starting from the different signaling kinases are color coded and sharp arrow heads indicate activating interactions and blunt arrow heads indicate inhibiting interactions and the arrows with the letter “P” indicate interactions which involve phosphorylation events

Automatic matches of the figure's words to Homo sapiens gene names (unchecked): GRB2, JUN, PTPN1, CRK, GAB1, GAB2, STAT1, STAT2, STAT3, STAT4, STAT6, MTOR, BAD, MDM2, EIF4E2, MYC, CBL, SORBS1, CRKL, RAPGEF1, GFAP, PIM1, MCL1
